Relations of Homo sapiens NTRK1 in INOH, through Pathway Commons
The pairs below are inferred automatically from reactions and complexes. Any citations are for those, not for the pair itself. Where INOH names a whole class, such as kinases, every member is listed, tested or not.

NTRK1 changes the state of AKT1 [PMID 13678960, 15996891, 16303314]; AKT2 [PMID 13678960, 15996891, 16303314]; AKT3 [PMID 13678960, 15996891, 16303314].
NTRK1 controls phosphorylation of AKT1 [PMID 15996891, 16303314]; AKT2 [PMID 15996891, 16303314]; AKT3 [PMID 15996891, 16303314].